Relations of Homo sapiens PHKA1P1 in Comparative Toxicogenomics Database, through Pathway Commons

PHKA1P1 is affected by aristolochic acid A [PMID 33212167].